3-sulfanylhexan-1-ol-[CysGly] conjugate (cpd35513) in ModelSEED biochemistry

formula C11H22N2O4S, charge 0, mass 278.366; SMILES CCCC(CCO)SC[C@H]([NH3+])C(=O)NCC(=O)[O-]; InChIKey LMIAAOZNMQQQBK-GKAPJAKFSA-N

Synonyms: S-(1-hydroxyhexan-3-yl)-L-cysteinylglycine; S-(6-hydroxyhexan-4-yl)-L-cysteinylglycine

MetaCyc CPD-21134

Formed in:
- H2O + 3-(glutathion-S-yl)-hexan-1-ol <=> L-Glutamate + 3-sulfanylhexan-1-ol-[CysGly] conjugate (rxn47031)
Consumed in:
- H2O + 3-sulfanylhexan-1-ol-[CysGly] conjugate <=> Glycine + 3-sulfanylhexan-1-ol-[Cys] conjugate (rxn43648)